Compound: Calcium oxybate
KEGG compound C22376

[Properties]
Formula: (C4H7O3)2. Ca
Exact mass: 246.0416
Mol weight: 246.27

[Cross-references]
CAS: 82316-97-0
PubChem: 497619736
